# hypothetical protein (mexG, PA4205)

Organism: Pseudomonas aeruginosa PAO1
Location: Cytoplasmic Membrane
General function: quorum sensing

## Gene Ontology
Component: membrane
Process: quorum sensing